L-tryptophan biosynthesis
GO-CAM causal activity model. Organism: Saccharomyces cerevisiae S288C.
Gene products: CPX-1850, TRP1, TRP3, TRP4, TRP5

Steps, upstream to downstream:
1. anthranilate synthase activity, enabled by CPX-1850 [GO_REF:0000123]
   chorismate(2-) + L-glutamine zwitterion => pyruvate + hydron + anthranilate + L-glutamate(1-) [GO_REF:0000123]
   occurs in: cytosol [GO_REF:0000123]
   part of: L-tryptophan biosynthetic process [GO_REF:0000123]
   provides input for step 2 (TRP4 anthranilate phosphoribosyltransferase activity) [GO_REF:0000123]

2. anthranilate phosphoribosyltransferase activity, enabled by TRP4 [GO_REF:0000123]
   anthranilate + 5-O-phosphonato-alpha-D-ribofuranosyl diphosphate(5-) => N-(5-phosphonato-beta-D-ribosyl)anthranilate + diphosphoric acid [GO_REF:0000123]
   occurs in: cytosol [GO_REF:0000123]
   part of: L-tryptophan biosynthetic process [GO_REF:0000123]
   provides input for step 3 (TRP1 phosphoribosylanthranilate isomerase activity) [GO_REF:0000123]

3. phosphoribosylanthranilate isomerase activity, enabled by TRP1 [GO_REF:0000123]
   N-(5-phosphonato-beta-D-ribosyl)anthranilate => 1-(2-carboxylatophenylamino)-1-deoxy-D-ribulose 5-phosphate(3-) [GO_REF:0000123]
   occurs in: cytosol [GO_REF:0000123]
   part of: L-tryptophan biosynthetic process [GO_REF:0000123]
   provides input for step 4 (TRP3 indole-3-glycerol-phosphate synthase activity) [GO_REF:0000123]

4. indole-3-glycerol-phosphate synthase activity, enabled by TRP3 [GO_REF:0000123]
   hydron + 1-(2-carboxylatophenylamino)-1-deoxy-D-ribulose 5-phosphate(3-) => water + carbon dioxide + (1S,2R)-1-C-(indol-3-yl)glycerol 3-phosphate(2-) [GO_REF:0000123]
   occurs in: cytosol [GO_REF:0000123]
   part of: L-tryptophan biosynthetic process [GO_REF:0000123]
   provides input for step 5 (TRP5 tryptophan synthase activity) [GO_REF:0000123]

5. tryptophan synthase activity, enabled by TRP5 [GO_REF:0000123]
   L-serine zwitterion + (1S,2R)-1-C-(indol-3-yl)glycerol 3-phosphate(2-) => water + L-tryptophan zwitterion + D-glyceraldehyde 3-phosphate(2-) [GO_REF:0000123]
   occurs in: cytosol [GO_REF:0000123]
   part of: L-tryptophan biosynthetic process [GO_REF:0000123]